Curated chemical-gene interactions, Comparative Toxicogenomics Database
Organism: Sus scrofa

Effects on cell and tissue processes:
- the compound results in increased regulation of heart rate, in Heart (PMID 3588054)

Compound: Aminophylline (MeSH D000628)
